TSC1
Type: protein
Organism: Homo sapiens
Identifier: Q92574
Protein name: Hamartin

Targets:
- TSC1 down-regulates the activity of MTOR (indirect). PMID 12271141
- TSC1 down-regulates the activity of RHEB by binding. PMID 20006481
- TSC1 is a component of TSC (complex). PMID 12172553